MNXR149566: geranyl-diphosphate diphosphate-lyase [cyclizing, (+)-alpha-terpineol-forming]

Reaction: (2E)-geranyl diphosphate (MNXM100) + H2O (WATER) = diphosphate (MNXM11) + (R)-alpha-terpineol (MNXM734482)
Mass and charge balanced.
Compounds:
- (2E)-geranyl diphosphate (MNXM100; chebi:58057), C10H17O7P2, charge -3, SMILES CC(C)=CCC/C(C)=C/COP(=O)([O-])OP(=O)([O-])[O-]
- H2O (WATER; mnx:WATER), H2O, charge 0, SMILES [H]O[H]
- diphosphate (MNXM11; chebi:33019), HO7P2, charge -3, SMILES [H]OP(=O)([O-])OP(=O)([O-])[O-]
- (R)-alpha-terpineol (MNXM734482; chebi:300), C10H18O, charge 0, SMILES CC1=CC[C@H](C(C)(C)O)CC1
EC numbers: 4.2.3.112 ((+)-alpha-terpineol synthase)

The same reaction in each source database:
- KEGG R09968 (geranyl-diphosphate diphosphate-lyase [cyclizing, (+)-alpha-terpineol-forming]): Geranyl diphosphate + H2O <=> (R)-(+)-alpha-Terpineol + Diphosphate
- MetaCyc RXN-12983: geranyl diphosphate + H2O => (+)-alpha-terpineol + diphosphate
- Rhea 32555: (2E)-geranyl diphosphate + H2O = (R)-alpha-terpineol + diphosphate
- ModelSEED rxn16814 (geranyl-diphosphate diphosphate-lyase [cyclizing, (+)-alpha-terpineol-forming]; (+)-alpha-terpineol synthase; R09968): H2O + Geranyldiphosphate = PPi + H+ + (R)-(+)-alpha-Terpineol
